# (9Z,12Z,15Z,18Z,21Z)-tetracosapentaenoyl-CoA,ferrocytochrome-b5:oxygen oxidoreductase (6,7 cis-dehydrogenating)
KEGG reaction R11110

Equation
(9Z,12Z,15Z,18Z,21Z)-Tetracosapentaenoyl-CoA + 2 Ferrocytochrome b5 + Oxygen + 2 H+ <=> (6Z,9Z,12Z,15Z,18Z,21Z)-Tetracosahexaenoyl-CoA + 2 Ferricytochrome b5 + 2 H2O

Compounds
* H2O (C00001, H2O)
* Oxygen (C00007, O2)
* H+ (C00080, H)
* Ferricytochrome b5 (C00996)
* Ferrocytochrome b5 (C00999)
* (9Z,12Z,15Z,18Z,21Z)-Tetracosapentaenoyl-CoA (C16167, C45H72N7O17P3S)
* (6Z,9Z,12Z,15Z,18Z,21Z)-Tetracosahexaenoyl-CoA (C16168, C45H70N7O17P3S)

Substrate-product pairs
* (9Z,12Z,15Z,18Z,21Z)-Tetracosapentaenoyl-CoA / (6Z,9Z,12Z,15Z,18Z,21Z)-Tetracosahexaenoyl-CoA (RC00917)

Pathways
* Biosynthesis of unsaturated fatty acids (map01040)
* Fatty acid metabolism (map01212)

Enzymes
* 1.14.99.26 2-hydroxypyridine 5-monooxygenase (EC 1.14.19.3)

Orthologs
* acyl-CoA 6-desaturase (Delta-6 desaturase) (FADS2, K10226): human FADS2
